Type: chemical
Organism: Homo sapiens

Targets:
1. [this chemical] down-regulates KDR by chemical inhibition. Other
2. [this chemical] down-regulates KIT by chemical inhibition. Other

Regulator: 3-(4-quinolinylmethylamino)-N-[4-(trifluoromethoxy)phenyl]-2-thiophenecarboxamide
Identifier: CHEBI:91433